Reaction catalysed:
- D-alanine + acetyl-CoA = (2R)-2-amino-4-oxopentanoate + CoA
Rhea reactions: D-alanine + acetyl-CoA = (2R)-2-amino-4-oxopentanoate + CoA (RHEA:51436)
Cofactors recorded on its proteins: pyridoxal 5'-phosphate (2)

Swiss-Prot proteins (4 in 2 organisms):
- Acetoanaerobium sticklandii (strain ATCC 12662 / DSM 519 / JCM 1433 / CCUG 9281 / NCIMB 10654 / HF) (Clostridium sticklandii): ortA (E3PY98), ortB (E3PY97)
- Unknown prokaryotic organism: ortA (C1FW06), ortB (C1FW07)

This is EC 2.3.1.263, 2-amino-4-oxopentanoate thiolase.
Other names: 2-amino-4-ketopentanoate thiolase; AKP thiolase
Class: Transferases (EC 2.-.-.-) > Acyltransferases (EC 2.3.-.-) > Transferring groups other than amino-acyl groups (EC 2.3.1.-)
Comments:
- The enzyme, characterized from the bacterium Clostridium sticklandii, is part of a degradation pathway of ornithine.
- It is specific for acetyl-CoA and D-alanine.
